Relations of Homo sapiens TRAPPC8 in Comparative Toxicogenomics Database, through Pathway Commons
This database curates links between chemicals and genes. Its gene-to-gene pairs are inferred by rule, often only because both genes are linked to the same chemical, so the cited papers may not show a direct effect.

TRAPPC8 has its state changed by AQP7 [PMID 11972053, 32406909]; AQP9 [PMID 11972053, 19341753, 32406909]; AS3MT [PMID 28537708, 32406909]; CTSL [PMID 23968587, 32406909]; GSTO1 [PMID 16930657, 32406909]; PNP [PMID 12928150, 19248796, 32406909]; SLCO1B1 [PMID 16479312, 32406909].
TRAPPC8 is affected by FR900359 [PMID 37730182]; Resveratrol [PMID 23557933]; Selenium [PMID 19244175]; Vitamin E [PMID 19244175]; aristolochic acid A [PMID 33212167]; arsenite(3-) [PMID 32406909]; benzo[a]pyrene [PMID 27901495]; bisphenol A [PMID 33376534]; butanal [PMID 26079696]; cadmium atom [PMID 35301059]; cobalt dichloride [PMID 19376846]; coumestrol [PMID 19167446]; dicrotophos [PMID 28302478]; ivermectin [PMID 32959892]; perfluorooctane-1-sulfonic acid [PMID 27153767, 37528559]; potassium dichromate [PMID 23718831]; temozolomide [PMID 31758290].
TRAPPC8 is in a complex with G3BP1.